Organism: Frankia alni

Member: FeMo cofactor biosynthesis protein NifB, gene nifB, UniProt P46044, EC 4.-.-.-
  Cofactors: [4Fe-4S] cluster
  Function: Involved in the biosynthesis of the iron-molybdenum cofactor (FeMo-co or M-cluster) found in the dinitrogenase enzyme of the nitrogenase complex in nitrogen-fixing microorganisms. NifB catalyzes the crucial step of radical SAM-dependent carbide insertion that occurs concomitant with the insertion of a 9th sulfur and the rearrangement/coupling of two [4Fe-4S] clusters into a [8Fe-9S-C] cluster, the precursor to the M-cluster.
  Evidence for the pathway: by similarity

Pathway: Fe-Mo cofactor biosynthesis (cofactor biosynthesis) in Frankia alni.
